Transcription factor: NFE2L1 (NFE2 like bZIP transcription factor 1)
Species: Homo sapiens
Database: TRRUST v2
Content: regulatory links found by sentence-based text mining and checked by hand

Activated targets (1):
- NQO1 (NAD(P)H quinone dehydrogenase 1): PMID 11013233

Targets, direction not stated (1):
- CDK11B (cyclin dependent kinase 11B): PMID 12115485
